iIT341: Riboflavin Metabolism
Organism: Helicobacter pylori 26695
10 reactions and 7 genes.

1. 3,4-Dihydroxy-2-butanone-4-phosphate synthase (DB4PS), EC 4.1.99.12
   D-Ribulose 5-phosphate -> 3,4-dihydroxy-2-butanone 4-phosphate + Formate + H+  (cytosol)
   Genes: HP0804
   KEGG R07281; MetaNetX MNXR97178

2. Riboflavin synthase (RBFSa), EC 2.5.1.9, 2.5.1.78
   4-(1-D-Ribitylamino)-5-aminouracil + 3,4-dihydroxy-2-butanone 4-phosphate -> 6,7-Dimethyl-8-(1-D-ribityl)lumazine + 2 H2O + Phosphate  (cytosol)
   Genes: ribH [HP0002] and HP1574
   KEGG R04457; MetaNetX MNXR97501

3. Riboflavin synthase (RBFSb), EC 2.5.1.9
   2 6,7-Dimethyl-8-(1-D-ribityl)lumazine -> 4-(1-D-Ribitylamino)-5-aminouracil + Riboflavin  (cytosol)
   Genes: ribH [HP0002] and HP1574
   Rhea 20773, 20774; KEGG R00066; MetaNetX MNXR103430

4. Riboflavin kinase (RBFK), EC 2.7.1.26
   ATP + Riboflavin -> ADP + FMN + H+  (cytosol)
   Genes: HP1087
   Rhea 14360, 14359; KEGG R00549; MetaNetX MNXR103429

5. Acid phosphatase (FMN) (ACP1_FMN), EC 3.1.3.102, 3.1.3.2
   FMN + H2O -> Phosphate + Riboflavin  (cytosol)
   Genes: surE [HP0930]
   Rhea 35590, 35589; KEGG R00548; MetaNetX MNXR95393

6. FMN adenylyltransferase (FMNAT), EC 2.7.7.2
   ATP + FMN + H+ -> FAD + Diphosphate  (cytosol)
   Genes: HP1087
   Rhea 17239, 17240; KEGG R00161; MetaNetX MNXR95501

7. GTP cyclohydrolase II (GTPCII)
   GTP + 3 H2O -> 2 5 Diamino 6 hydroxy 4 5 phosphoribosylamino pyrimidine + Formate + 2 H+ + Diphosphate  (cytosol)
   Genes: ribA [HP0802]
   MetaNetX MNXR100454

8. Diaminohydroxyphosphoribosylaminopyrimidine deaminase (DHPPDA)
   2 5 Diamino 6 hydroxy 4 5 phosphoribosylamino pyrimidine + H2O + H+ -> 5-Amino-6-(5'-phosphoribosylamino)uracil + Ammonium  (cytosol)
   Genes: HP1505
   MetaNetX MNXR97430

9. 5-amino-6-(5-phosphoribosylamino)uracil reductase (APRAUR), EC 1.1.1.193
   5-Amino-6-(5'-phosphoribosylamino)uracil + H+ + NADPH -> 5-Amino-6-(5'-phosphoribitylamino)uracil + NADP+  (cytosol)
   Genes: HP1505
   Rhea 17848, 17846; KEGG R03458; MetaNetX MNXR95898

10. Pyrimidine phosphatase (PMDPHT), EC 3.1.3.104, 3.1.3.-
   5-Amino-6-(5'-phosphoribitylamino)uracil + H2O -> 4-(1-D-Ribitylamino)-5-aminouracil + Phosphate  (cytosol)
   Rhea 25197, 25200; KEGG R07280; MetaNetX MNXR96145

Genes: HP0804, surE, HP1505, HP1087, ribA, ribH, HP1574